Pathway figure: Thiol redox homeostasis in neurodegenerative disease.
Paper: Thiol redox homeostasis in neurodegenerative disease. Gethin J. McBean, et al. Redox Biol. 2015 Aug;5:186-194. PMC4434181, Fig. 1

Caption: Cellular redox couples in biological systems that show the link between reducing nucleotides (NADPH) derived from the pentose phosphate pathway (PPP) and maintenance of cellular redox state through reduction of hydrogen peroxide and oxidised proteins.GSH, glutathione; GSSG, glutathione disulphide; GR, glutathione reductase; Grx, glutaredoxin; Prx, peroxiredoxin; PrxSOH, peroxiredoxin sulphenate; PrxSOOH, peroxiredoxin sulphinate; PrxSS, oxidised peroxiredoxin; RSH, protein; RSSG, glutathionylated protein; RSOH, protein sulphenate; RSSR, protein disulphide; trx, thioredoxin; TrxR, thioredoxin reductase.
